nickel transport protein
KEGG ortholog K16915
Symbol: cbiL

Pathways
ABC transporters (map02010)

Genes in model organisms
Synechocystis sp. PCC 6803: sll0382
